MNXR177701: RXN0-5407.c

Reaction: a peptidoglycan internal segment with (L-alanyl-gamma-D-glutamyl-meso-2,6-diaminopimeloyl-D-alanine) tetrapeptide + peptidoglycan tripeptide, glycan chain 1 = peptidoglycan DAP-DAP crosslink + H2O
Not balanced or not checked.
EC numbers: 3.4.-.-

The same reaction in each source database:
- ModelSEED rxn26336 (RXN0-5407.c): H2O + peptidoglycan DAP-DAP crosslink = peptidoglycan tetrapeptide, glycan chain 2 + peptidoglycan tripeptide, glycan chain 1
- ModelSEED rxn26337 (RXN0-5407.p): H2O + peptidoglycan DAP-DAP crosslink = peptidoglycan tetrapeptide, glycan chain 2 + peptidoglycan tripeptide, glycan chain 1
